Monensin
Chlorocebus aethiops, Comparative Toxicogenomics Database, MeSH D008985

Effects on cell and tissue processes:
- Monensin results in decreased viral life cycle, in Vero Cells (PMID 30918074)
